Pathway figure: Pharmacological targeting of KLFs in vascular inflammation
Paper: Krüppel-Like Factors in Vascular Inflammation: Mechanistic Insights and Therapeutic Potential. David R. Sweet, et al. Front Cardiovasc Med. 2018;5:6. PMC5807683, F5
Candidate Homo sapiens genes, from OCR of the figure and alias matching: PPARA, SIRT1, MTOR, KLF5, KLF11, KLF4, KLF2
Candidate Mus musculus genes, from OCR of the figure and alias matching: Ppara, Sirt1, Mtor, Klf5, Klf11, Klf4, Klf2

Caption: Pharmacological targeting of KLFs in vascular inflammation. There is substantial crossover in the mechanisms of drugs targeting the induction/inhibition of KLFs in vascular inflammation. Both statins and resveratrol augment KLF2 through MEF2-mediated transcription, the same pathway used in statin-mediated KLF4 induction. Rapamycin has differential effects on KLF4 and KLF5 expression, eventually stimulating KLF4 production while inhibiting KLF5. Inhibition of KLF5 is also achieved through use of PPARγ agonists (e.g., rosiglitazone). KLF11 is induced through PPAR signaling, exhibiting increased expression in response to agonists to both PPARγ and PPARα (e.g., fenofibrate). KLF, Krüppel-like factor; MEK5, dual specificity mitogen-activated protein kinase5; ERK5, extracellular-signal-regulated kinase 5; MEF2, myocyte enhancer factor 2; SIRT1, sirtuin 1; mTOR, mammalian target of rapamycin; PPAR, peroxisome proliferator-activated receptor.
